bace2 (ZFIN:ZDB-GENE-041010-68)
Organism: Danio rerio
Type: Gene Ontology causal activity model

Annotated activities:
- bace2 acts causally upstream of or within melanocyte migration [PMID 23406323]